SKN7 (SGD:S000001249)
GO-CAM causal activity model. Organism: Saccharomyces cerevisiae S288C.

Annotated activities:
- SKN7 has DNA-binding transcription factor activity [PMID 9118942]
- SKN7 acts in transcription elongation by RNA polymerase II [PMID 11854400]
- SKN7 acts in regulation of transcription by RNA polymerase II (part of cellular response to oxidative stress) [PMID 17965252]
- SKN7 acts in response to singlet oxygen [PMID 16862604]
- SKN7 acts in regulation of cell size [PMID 17302939]
- SKN7 acts in regulation of endoplasmic reticulum unfolded protein response [PMID 27373166]
- SKN7 has phosphorelay response regulator activity [PMID 11073911]
- SKN7 has sequence-specific DNA binding [PMID 19111667]
Other statements:
- SKN7 (located in cytosol) [PMID 22932476]
- SKN7 (located in nucleus) [PMID 10888672]